metocurine
Canis lupus familiaris, Comparative Toxicogenomics Database, MeSH C032943

Effects on cell and tissue processes:
- metocurine results in increased regulation of heart rate, in Heart (PMID 7188662)
